# NR2F1
Type: protein
Organism: Homo sapiens
Identifier: P10589
Protein name: COUP transcription factor 1

Targets:
1. NR2F1 up-regulates RXRA by binding. PMID 10900149
2. NR2F1 increases the expression of PCDH19 by transcriptional regulation. PMID 34215582
3. NR2F1 represses the expression of LHCGR by transcriptional regulation. PMID 10644740